an N(4)-{beta-D-GlcNAc-(1->2)-alpha-D-Man-(1->3)-[beta-D-GlcNAc-(1->4)]-[beta-D-Gal-(1->4)-beta-D-GlcNAc-(1->2)-alpha-D-Man-(1->6)]-beta-D-Man-(1->4)-beta-D-GlcNAc-(1->4)-[alpha-L-Fuc-(1->6)]-beta-D-GlcNAc}-L-asparaginyl-[protein] + CMP-N-acetyl-beta-neuraminate = an N(4)-{beta-D-GlcNAc-(1->2)-alpha-D-Man-(1->3)-[beta-D-GlcNAc-(1->4)]-[alpha-Neu5Ac-(2->3)-beta-D-Gal-(1->4)-beta-D-GlcNAc-(1->2)-alpha-D-Man-(1->6)]-beta-D-Man-(1->4)-beta-D-GlcNAc-(1->4)-[alpha-L-Fuc-(1->6)]-beta-D-GlcNAc}-L-asparaginyl-[protein] + CMP + H(+)
Rhea reaction RHEA:85383

Left side:
- an N(4)-{beta-D-GlcNAc-(1->2)-alpha-D-Man-(1->3)-[beta-D-GlcNAc-(1->4)]-[beta-D-Gal-(1->4)-beta-D-GlcNAc-(1->2)-alpha-D-Man-(1->6)]-beta-D-Man-(1->4)-beta-D-GlcNAc-(1->4)-[alpha-L-Fuc-(1->6)]-beta-D-GlcNAc}-L-asparaginyl-[protein]: GENERIC:20268; reactive part an N(4)-{beta-D-GlcNAc-(1->2)-alpha-D-Man-(1->3)-[beta-D-GlcNAc-(1->4)]-[beta-D-Gal-(1->4)-beta-D-GlcNAc-(1->2)-alpha-D-Man-(1->6)]-beta-D-Man-(1->4)-beta-D-GlcNAc-(1->4)-[alpha-L-Fuc-(1->6)]-beta-D-GlcNAc}-L-Asn residue (CHEBI:233508)
- CMP-N-acetyl-beta-neuraminate [CMP-N-acetyl-β-neuraminate(2−)]: CHEBI:57812; formula C20H29N4O16P, charge -2; SMILES CC(=O)N[C@H]1[C@H]([C@H](O)[C@H](O)CO)O[C@](OP(=O)([O-])OC[C@H]2O[C@@H](n3ccc(N)nc3=O)[C@H](O)[C@@H]2O)(C(=O)[O-])C[C@@H]1O
Right side:
- an N(4)-{beta-D-GlcNAc-(1->2)-alpha-D-Man-(1->3)-[beta-D-GlcNAc-(1->4)]-[alpha-Neu5Ac-(2->3)-beta-D-Gal-(1->4)-beta-D-GlcNAc-(1->2)-alpha-D-Man-(1->6)]-beta-D-Man-(1->4)-beta-D-GlcNAc-(1->4)-[alpha-L-Fuc-(1->6)]-beta-D-GlcNAc}-L-asparaginyl-[protein]: GENERIC:20568; reactive part an N(4)-{beta-D-GlcNAc-(1->2)-alpha-D-Man-(1->3)-[beta-D-GlcNAc-(1->4)]-[alpha-Neu5Ac-(2->3)-beta-D-Gal-(1->4)-beta-D-GlcNAc-(1->2)-alpha-D-Man-(1->6)]-beta-D-Man-(1->4)-beta-D-GlcNAc-(1->4)-[alpha-L-Fuc-(1->6)]-beta-D-GlcNAc}-L-Asn residue (CHEBI:234333)
- CMP [cytidine 5'-monophosphate(2−)]: CHEBI:60377; formula C9H12N3O8P, charge -2; SMILES Nc1ccn([C@@H]2O[C@H](COP(=O)([O-])[O-])[C@@H](O)[C@H]2O)c(=O)n1
- H(+) [hydron]: CHEBI:15378; formula H, charge 1; SMILES [H+]
Reaction SMILES (left to right): *N[C@@H](CC(=O)N[C@@H]1O[C@H](CO[C@]2([H])O[C@@H](C)[C@@H](O)[C@@H](O)[C@@H]2O)[C@@H](O[C@@H]2O[C@H](CO)[C@@H](O[C@@H]3O[C@H](CO[C@H]4O[C@H](CO)[C@@H](O)[C@H](O)[C@@H]4O[C@@H]4O[C@H](CO)[C@@H](O[C@@H]5O[C@H](CO)[C@H](O)[C@H](O)[C@H]5O)[C@H](O)[C@H]4NC(C)=O)[C@@H](O[C@@H]4O[C@H](CO)[C@@H](O)[C@H](O)[C@H]4NC(C)=O)[C@H](O[C@H]4O[C@H](CO)[C@@H](O)[C@H](O)[C@@H]4O[C@@H]4O[C@H](CO)[C@@H](O)[C@H](O)[C@H]4NC(C)=O)[C@@H]3O)[C@H](O)[C@H]2NC(C)=O)[C@H](O)[C@H]1NC(C)=O)C(*)=O.[H][C@@]1([C@H](O)[C@H](O)CO)O[C@](OP(=O)([O-])OC[C@H]2O[C@@H](N3C=CC(N)=NC3=O)[C@H](O)[C@@H]2O)(C(=O)[O-])C[C@H](O)[C@H]1NC(C)=O>>*N[C@@H](CC(=O)N[C@@H]1O[C@H](CO[C@]2([H])O[C@@H](C)[C@@H](O)[C@@H](O)[C@@H]2O)[C@@H](O[C@@H]2O[C@H](CO)[C@@H](O[C@@H]3O[C@H](CO[C@H]4O[C@H](CO)[C@@H](O)[C@H](O)[C@@H]4O[C@@H]4O[C@H](CO)[C@@H](O[C@@H]5O[C@H](CO)[C@H](O)[C@H](O[C@]6(C(=O)[O-])C[C@H](O)[C@@H](NC(C)=O)[C@]([H])([C@H](O)[C@H](O)CO)O6)[C@H]5O)[C@H](O)[C@H]4NC(C)=O)[C@@H](O[C@@H]4O[C@H](CO)[C@@H](O)[C@H](O)[C@H]4NC(C)=O)[C@H](O[C@H]4O[C@H](CO)[C@@H](O)[C@H](O)[C@@H]4O[C@@H]4O[C@H](CO)[C@@H](O)[C@H](O)[C@H]4NC(C)=O)[C@@H]3O)[C@H](O)[C@H]2NC(C)=O)[C@H](O)[C@H]1NC(C)=O)C(*)=O.NC1=NC(=O)N([C@@H]2O[C@H](COP(=O)([O-])[O-])[C@@H](O)[C@H]2O)C=C1.[H+]
Status: approved, chemically balanced.

Enzymes curated in Swiss-Prot (1 proteins, 1 organisms):
- Homo sapiens (Human): ST3GAL4, CMP-N-acetylneuraminate-beta-galactosamide-alpha-2,3-sialyltransferase 4 (Q11206; physiological direction left-to-right; experimental; PMID:37632720)

Literature: PMID:37632720
